Curated lipid reactions of one Gallus gallus enzyme (SwissLipids):

- CMP-N-acetyl-beta-neuraminate + α-N-acetylneuraminyl-(2→3)-β-D-galactosyl-(1→4)-β-D-glucosyl-(1↔1)-ceramide => CMP(2-) + H+ + α-N-acetylneuraminyl-(2→8)-α-N-acetylneuraminyl-(2→3)-β-D-galactosyl-(1→4)-β-D-glucosyl-(1↔1)-ceramide [RHEA:48289]

Together, these records describe Sial-T2 (P79783), Gallus gallus.